Reaction: hydrogencarbonate (MNXM1094693) [side 1] + Leukotriene F4 cytosol (MNXM1104641) [side 2] + glutathione (MNXM490899) [side 1] = hydrogencarbonate (MNXM1094693) [side 2] + Leukotriene F4 cytosol (MNXM1104641) [side 1] + glutathione (MNXM490899) [side 2]
Mass and charge balanced. Transport between compartments.

The same reaction in each source database:
- BiGG: Reduced glutathione [extracellular] + Bicarbonate [extracellular] + Leukotriene F4 cytosol [cytosol] = Reduced glutathione [cytosol] + Bicarbonate [cytosol] + Leukotriene F4 cytosol [extracellular]

Names: Resistance-Nodulation-Cell Division (RND)
EC numbers: 2.A.60.1.2
Source identifiers: BiGG r2318
MetaNetX MNXR106215
